A KEGG ortholog group

Reactions catalysed:
Jasmone <=> (Z,S)-Jasmolone (R13649)

Pathways:
alpha-Linolenic acid metabolism (map00592)
Biosynthesis of secondary metabolites (map01110)

The ortholog described above: jasmone hydroxylase
KEGG ortholog K29093
Symbol: CYP71AT148, JMH
